# NsrR regulon

Organism: Ralstonia eutropha H16
Source: RegPrecise 3
Regulator type: Transcription factor
Regulation mode: repressor
Size: 2 genes in 2 operons
Method: comparative genomics reconstruction; positions are relative to the first gene's start codon

Regulated operons:
Operon nsrR
  Site: CTTGCATCCTGGATGCATC at -39 (score 5.3)
  nsrR (H16_A3534): Nitrite-sensitive transcriptional repressor NsrR
Operon hmp
  Site: CATGCATTTAATTTGCATG at -41 (score 5.6)
  hmp (H16_A3533): Flavohemoprotein (Hemoglobin-like protein) (Flavohemoglobin) (Nitric oxide dioxygenase) (EC 1.14.12.17)

Biological process: Nitrosative stress response
Effector: Nitric oxide
Regulator family: Rrf2
Regulator locus tag: H16_A3534
Regulog: NsrR - Ralstonia
